MNXR206208: reaction in the MetaNetX namespace

Reaction: Precorrin 6A (MNXM1560730) + H(+) (MNXM1) + NADPH (MNXM738702) = Precorrin 6B (MNXM1560731) + NADP(+) (MNXM5)
Mass and charge balanced.
Compounds:
- Precorrin 6A (MNXM1560730; vmhM:pre6a), C44H47N4O16, charge -7, SMILES C[C@]1(CCC(=O)[O-])C2=NC(=C1CC(=O)[O-])[C@]1(C)N/C(=C/C3=NC(=C(CCC(=O)[O-])[C@]3(C)CC(=O)[O-])C[C@]3(C)N=C(C2)C(CCC(=O)[O-])=C3CC(=O)[O-])[C@@H](CCC(=O)[O-])[C@]1(C)CC(=O)O
- H(+) (MNXM1; mnx:PROTON), H, charge 1, SMILES [H+]
- NADPH (MNXM738702; chebi:57783), C21H26N7O17P3, charge -4, SMILES NC(=O)C1=CN([C@@H]2O[C@H](COP(=O)([O-])OP(=O)([O-])OC[C@H]3O[C@@H](N4C=NC5=C4N=CN=C5N)[C@H](OP(=O)([O-])[O-])[C@@H]3O)[C@@H](O)[C@H]2O)C=CC1
- Precorrin 6B (MNXM1560731; vmhM:pre6b), C44H49N4O16, charge -7, SMILES C[C@@]1(CC(=O)[O-])C2=NC(=C1CCC(=O)[O-])C[C@]1(C)N=C(CC3=NC([C@H](CC(=O)[O-])[C@@]3(C)CCC(=O)[O-])[C@]3(C)N/C(=C/2)[C@@H](CCC(=O)[O-])[C@]3(C)CC(=O)O)C(CCC(=O)[O-])=C1CC(=O)[O-]
- NADP(+) (MNXM5; chebi:58349), C21H25N7O17P3, charge -3, SMILES NC(=O)C1=CC=C[N+]([C@@H]2O[C@H](COP(=O)([O-])OP(=O)([O-])OC[C@H]3O[C@@H](N4C=NC5=C4N=CN=C5N)[C@H](OP(=O)([O-])[O-])[C@@H]3O)[C@@H](O)[C@H]2O)=C1

The same reaction in each source database:
- VMH PC6AR: Nicotinamide adenine dinucleotide phosphate - reduced + h + Precorrin 6A => Nicotinamide adenine dinucleotide phosphate + Precorrin 6B
